NDC80: pathway-derived functional interactions
Reactome functional interaction network. Organism: Homo sapiens.

- NDC80 is acted on by [activation, catalysis, same complex, shared input] PLK1.
- NDC80 is acted on by [activation, same complex, shared input] AURKB.
- NDC80 is acted on by [catalysis] CCNB1, CCNB2, CDK1, ESPL1.
- NDC80 is functionally linked, without direction, to [same complex, same reaction, shared input] CDC42, DIAPH2.
- NDC80 is functionally linked, without direction, to [same complex, shared input] AHCTF1, B9D2, BIRC5, BUB1, BUB1B, BUB3, CDC20, CDCA5, CDCA8, CENPA, CENPC, CENPE, CENPF, CENPH, CENPI, CENPK, CENPL, CENPM, CENPN, CENPO, CENPP, CENPQ, CENPS, CENPT, CENPU, CKAP5, CLASP1, CLASP2, CLIP1, DSN1, DYNC1H1, DYNC1I1, DYNC1I2, DYNC1LI1, DYNC1LI2, DYNLL1, DYNLL2, EML4, ERCC6L, INCENP, ITGB3BP, KIF18A, KIF2A, KIF2B, KIF2C, KNL1, KNTC1, MAD1L1, MAD2L1, MAPRE1, MIS12, NDE1, NDEL1, NSL1, NUDC, NUF2, NUP107, NUP133, NUP160, NUP37, NUP43, NUP85, NUP98, PAFAH1B1, PDS5A, PDS5B, PMF1, PPP1CC, RAD21, RANBP2, RANGAP1, RCC2, RPS27, SEC13, SEH1L, SGO1, SGO2, SKA1, SKA2, SMC1A, SMC3, SPC24, SPC25, SPDL1, STAG1, STAG2, TAOK1, WAPL, XPO1, ZW10, ZWILCH, ZWINT.